Target: KLHL18
Organism: Homo sapiens
Identifier: O94889
Protein name: Kelch-like protein 18

Regulation collected from pathway and interaction resources:
1. Binding partners, no direction known: CUL3 [BioGRID, HINT; PMID 33292627, 33961781, 34591642]

Intercellular roles and location: intracellular